MYL11: pathway-derived functional interactions
Reactome functional interaction network. Organism: Homo sapiens.

- MYL11 acts on [catalysis, same complex, shared input] CALD1, ITGA1, ITGB5, LMOD1, PXN, SORBS1, SORBS3, TLN1, TPM1, TPM2, TPM3, TPM4, VCL.
- MYL11 acts on and is acted on by [catalysis, same complex, shared input] MYH11.
- MYL11 acts on and is acted on by [catalysis, shared input] MYL10, MYL12A, MYL12B, MYL5, MYL6, MYL6B, MYL7, MYL9.
- MYL11 is acted on by [activation] PRKCD.
- MYL11 is acted on by [catalysis] MYLK.
- MYL11 is acted on by [expression control] EP300.
- MYL11 is functionally linked, without direction, to [same reaction] CALM3.